Organism: Homo sapiens
Source: PhosphoSitePlus regulatory sites

Modified sites with a known effect (2):
- T969 phosphorylation: LTKSVAEtPVHKQIS | domain Treslin_N | function: molecular association, regulation | process: cell cycle regulation | protein binding: TOPBP1 (induced) | note: DNA replication induced; shortens S phase, increases replication initiation | PMID 21700459; 25737283; 35231445
- S1001 phosphorylation: DIGVVEEsPEKGDEI | domain Treslin_N | function: molecular association, regulation; phosphorylation | process: cell cycle regulation; signaling pathway regulation | protein binding: TOPBP1 (induced) | note: It stimulates CHK1 phosphorylation by ATR in vitro and in vivo. It is involved in ATR-mediated checkpoint signaling.; DNA replication induced; shortens S phase, increases replication initiation | PMID 21646402; 21700459; 23696651; 25454945; 25737283; 35231445

Protein: TICRR (TOPBP1 interacting checkpoint and replication regulator)
Protein type: Cell cycle regulation; DNA replication
UniProt: Q7Z2Z1
